MNXR111942: R08397

Reaction: (2E)-geranyl diphosphate (MNXM100) = (R)-(+)-citronellol (MNXM1370708)
Not balanced or not checked.
Compounds:
- (2E)-geranyl diphosphate (MNXM100; chebi:58057), C10H17O7P2, charge -3, SMILES CC(C)=CCC/C(C)=C/COP(=O)([O-])OP(=O)([O-])[O-]
- (R)-(+)-citronellol (MNXM1370708; chebi:10360), C10H20O, charge 0, SMILES CC(C)=CCC[C@@H](C)CCO

The same reaction in each source database:
- KEGG R08397: Geranyl diphosphate <=> beta-Citronellol
- ModelSEED rxn11907 (R08397): Geranyldiphosphate = beta-Citronellol
